Causal activity model. Organism: Mus musculus.

1. activity of Cd300e [mutant phenotype: PMID 29358324]
   is causally upstream of or within immune response [mutant phenotype: PMID 29358324]
2. activity of Cd300e [genetic interaction, mutant phenotype: PMID 29358324]
   is causally upstream of or within step 3 (cytokine production) [mutant phenotype: PMID 29358324]
3. cytokine production
   occurs in: mast cell [PMID 29358324]
4. activity of Cd300e [direct assay: PMID 29358324]
   occurs in: monocyte [PMID 29358324]
5. activity of Cd300e [direct assay: PMID 29358324]
   occurs in: cell surface [PMID 29358324]
6. activity of Fcer1g [genetic interaction: PMID 29358324]
   is causally upstream of or within step 7 (cytokine production) [genetic interaction: PMID 29358324]
7. cytokine production
   occurs in: mast cell [PMID 29358324]
8. activity of Tyrobp [genetic interaction: PMID 29358324]
   is causally upstream of or within step 9 (cytokine production) [genetic interaction: PMID 29358324]
9. cytokine production
   occurs in: mast cell [PMID 29358324]
10. cocaine binding, enabled by Cd300e [direct assay: PMID 29358324]
   input: sphingomyelin [PMID 29358324]
11. protein binding, enabled by Cd300e [physical interaction: PMID 29358324]
12. protein binding, enabled by Fcer1g [genetic interaction: PMID 29358324]
13. protein binding, enabled by Tyrobp [genetic interaction: PMID 29358324]

Gene products: Cd300e, Fcer1g, Tyrobp

Model: Cd300e mouse PMID:29358324